HCAR3 (Homo sapiens): relations recorded in Comparative Toxicogenomics Database
Gene-to-gene relations here were derived automatically, often by joining two papers through a shared chemical. They need not mean that one gene acts on the other.

HCAR3 catalyses a step that precedes the step catalysed by CGA [PMID 19237584, 23071612]; CGB3 [PMID 19237584, 19541795]; CGB5 [PMID 19237584, 19541795]; CGB8 [PMID 19237584, 19541795]; CYP1A1 [PMID 10874126, 16386710]; CYP26A1 [PMID 12091498, 16386710, 17460545, 25492813]; CYP2C8 [PMID 10874126, 16386710]; CYP2C9 [PMID 10874126, 16386710]; CYP3A4 [PMID 10874126, 16386710]; LHB [PMID 19237584, 23071612].
HCAR3 changes the state of AKR1C3 [PMID 16386710, 32588086]; ALB [PMID 16386710, 16569428, 16608438, 17184834, 17217919]; ALG2 [PMID 18997320, 19237584]; ALOX5 [PMID 7577949, 19237584]; ALPP [PMID 16815919, 19237584]; AMBP [PMID 16386710, 16461020]; ANGPT2 [PMID 16386710, 17170094]; ANXA5 [PMID 11578147, 16076491, 19237584]; AOC1 [PMID 12072962, 19237584]; APOA2 [PMID 8668150, 16386710]; APOD [PMID 16386710, 28182653]; APP [PMID 16386710, 17199430, 19476501]; AREG [PMID 16386710, 17763283]; ARRB2 [PMID 19237584, 25191754]; ATG12 [PMID 16386710, 28978663]; ATG5 [PMID 16386710, 28978663]; BAX [PMID 16242776, 16386710]; BID [PMID 16386710, 18098270, 19237584, 19284563]; BTG2 [PMID 16386710, 16782888]; CALM1 [PMID 15381065, 15628869, 19237584]; CAMK2G [PMID 16386710, 17431504]; CAPN1 [PMID 19237584, 31398423]; CARM1 [PMID 19237584, 20360387]; CASP3 [PMID 15703382, 16135400, 16242776, 16291826, 16386710, 16568081 and 8 more]; CASP7 [PMID 16166294, 16386710].
HCAR3 changes the state of CASP8 [PMID 16135400, 16242776, 16386710, 18098270]; CASP9 [PMID 16166294, 16386710, 16826196, 17387344, 17701358]; CASR [PMID 19237584]; CCNA2 [PMID 12012012, 16386710]; CCNE1 [PMID 16386710, 16765349, 16766008]; CCNH [PMID 16386710, 16935935]; CD1D [PMID 16386710, 17392484]; CDK2 [PMID 12012012, 16386710, 16765349, 16766008]; CDK5R1 [PMID 18242949, 19237584]; CEBPA [PMID 16226872, 16325577, 16386710, 16608438]; CEBPB [PMID 16352814, 16386710, 17656649, 19690170]; CEBPE [PMID 16386710, 17431504]; CP [PMID 17242517, 19237584]; CRABP2 [PMID 15958702, 16386710, 16919229, 16979656, 17387344]; CREBBP [PMID 16386710, 16417649, 16757381, 17307735]; CRIPTO [PMID 16386710, 16954206]; CRIPTO3 [PMID 16386710, 16954206]; CXCL12 [PMID 16386710, 17656649]; CXCL16 [PMID 16142401, 16386710]; CXCL8 [PMID 16386710, 17235257, 17763283]; CYP26A1 [PMID 16386710, 21906690]; CYP26B1 [PMID 16386710, 21906690]; CYP26C1 [PMID 16386710, 21906690]; CYP7A1 [PMID 16386710, 30709899]; DAXX [PMID 16386710, 19690170].
HCAR3 changes the state of DFFA [PMID 16386710, 17701358, 17960384]; DISC1 [PMID 16293762, 19237584]; DPYSL2 [PMID 16386710, 17229153]; DRD2 [PMID 16386710, 26655721]; ESR1 [PMID 19237584, 20360387]; F8 [PMID 11513607, 19237584]; FOLR2 [PMID 16386710, 16740727]; FOS [PMID 16386710, 30709899]; GABBR1 [PMID 15627515, 19237584]; GABBR2 [PMID 15627515, 19237584]; GAST [PMID 9277405, 19237584]; GDNF [PMID 16386710, 16849523]; GLP1R [PMID 19237584, 25191754]; GRK2 [PMID 19237584, 25191754]; H3-4 [PMID 15959780, 16386710]; H4C1 [PMID 16386710, 17079450]; H4C11 [PMID 16386710, 17079450]; H4C12 [PMID 16386710, 17079450]; H4C13 [PMID 16386710, 17079450]; H4C14 [PMID 16386710, 17079450]; H4C15 [PMID 16386710, 17079450]; H4C16 [PMID 16386710, 17079450]; H4C2 [PMID 16386710, 17079450]; H4C3 [PMID 16386710, 17079450]; H4C4 [PMID 16386710, 17079450].
HCAR3 changes the state of H4C5 [PMID 16386710, 17079450]; H4C6 [PMID 16386710, 17079450]; H4C8 [PMID 16386710, 17079450]; H4C9 [PMID 16386710, 17079450]; HAS2 [PMID 16386710, 17307735]; HGF [PMID 11223164, 16386710, 17170094]; HNF4A [PMID 16386710, 30709899]; HRH2 [PMID 19237584]; IFNG [PMID 11970994, 16386710, 16872382]; IGF2 [PMID 16386710, 16680587]; IGF2R [PMID 16386710, 16680587]; IL10 [PMID 16386710, 16872382, 17209053]; IL12A [PMID 16386710, 17118196]; IL12B [PMID 16386710, 17118196]; IL1B [PMID 16386710, 19237584, 21320518, 26892147]; IL2 [PMID 12421932, 16386710, 19237584, 21320518]; IL4 [PMID 16386710, 16872382]; IL6 [PMID 16386710, 17763283]; INHBA [PMID 19237584, 20074812]; INS [PMID 16386710, 16473924]; IRF1 [PMID 16386710, 16530516]; ITGAV [PMID 11369141, 11718225, 16386710]; ITGB1 [PMID 11369141, 11718225, 16386710]; ITGB1BP2 [PMID 19237584, 23184943]; ITIH1 [PMID 16768462, 19237584].
HCAR3 changes the state of ITIH2 [PMID 16768462, 19237584]; JUN [PMID 16386710, 30709899]; LCN1 [PMID 16386710, 16461020]; LCN2 [PMID 16386710, 16671099]; MAPK1 [PMID 16389067]; MAPK3 [PMID 16389067]; MAPT [PMID 16386710, 16417947, 26655721]; MARCO [PMID 18836211, 19237584]; MED1 [PMID 16386710, 17307735]; MGP [PMID 18369157, 19237584]; MIR223 [PMID 16325577, 16386710]; MMP2 [PMID 16386710, 19237584, 21274875, 22314268, 24374174]; MMP9 [PMID 19237584, 22314268]; NCOA1 [PMID 15578590, 16386710]; NCOA2 [PMID 15578590, 16386710]; NCOA3 [PMID 15578590, 16386710, 16456540, 17307735]; NFIA [PMID 16325577, 16386710]; NOS2 [PMID 16386710, 17306764]; NPHS1 [PMID 12660332, 16386710]; NPM1 [PMID 16386710, 17318229]; NR1I3 [PMID 16386710, 31312845]; NR4A1 [PMID 14592536, 16386710]; NR6A1 [PMID 16386710, 16954206]; OBP2A [PMID 16386710, 16461020]; OCLN [PMID 11054866, 19237584].
HCAR3 changes the state of PARP1 [PMID 14519626, 16168621, 16386710, 16826196, 17387344, 21626648 and 1 more]; PAX3 [PMID 16386710, 17229153]; PCDH19 [PMID 18469813, 19237584]; PCNA [PMID 16055921, 16386710]; PDE4B [PMID 16293762, 19237584]; PDK4 [PMID 16386710, 16757381]; PML [PMID 12130515, 16386710, 16935935, 28130038]; POU2F1 [PMID 16352814, 16386710]; PPARG [PMID 14506281, 16386710]; PPP2CA [PMID 16206244, 16386710]; PRAME [PMID 16179254, 16386710]; PRL [PMID 6197504, 19237584, 20074812]; PRLR [PMID 6197504, 19237584]; PRMT1 [PMID 16386710, 16782888]; PTGDS [PMID 16386710, 16461020, 22043816]; PTK2 [PMID 10640419, 11054866, 11369141, 12431242, 12826277, 14519626 and 25 more]; RAP1B [PMID 19237584, 21693435]; RARA [PMID 1318502, 12130515, 14592536, 15171703, 15578590, 16055921 and 14 more]; RARB [PMID 15958702, 15959780, 16386710, 16740727, 17079450, 17387344 and 1 more]; RARG [PMID 1318502, 9144408, 12504905, 15615532, 16386710, 16417947 and 8 more]; RB1 [PMID 16226872, 16386710]; RBL2 [PMID 16206244, 16386710]; RBP1 [PMID 16386710, 17079450]; RBP4 [PMID 16386710, 16461020]; RORB [PMID 16386710, 31195007].
HCAR3 changes the state of RXRA [PMID 14592536, 15171703, 16386710, 16757381, 16946489, 17306764 and 6 more]; RXRB [PMID 15958702, 16386710, 23843199]; RXRG [PMID 16386710, 23843199]; RYR1 [PMID 15381065, 15628869, 19237584]; S100A13 [PMID 16766622, 19237584]; S100A2 [PMID 17239974, 19237584]; S100A8 [PMID 17050004, 19237584]; S100A9 [PMID 17050004, 19237584]; SAT1 [PMID 14506281, 16386710]; SCN2A [PMID 16386710, 26655721]; SIN3A [PMID 16386710, 16782888]; SLCO1A2 [PMID 16386710, 22474172]; SNAP25 [PMID 16386710, 26655721]; SOD1 [PMID 19237584]; SP1 [PMID 16386710, 16740727, 16757381, 17307735]; SPI1 [PMID 16352814, 16386710]; SPTAN1 [PMID 16386710, 16826196]; SUGT1 [PMID 19237584, 23184943]; TFAP2A [PMID 16386710, 17229153, 17318229]; TFF1 [PMID 19237584, 20360387]; TGFA [PMID 16386710, 16473924]; TGFB1 [PMID 16386710, 17098229]; TGFB2 [PMID 15970678, 16386710, 16473924]; THRB [PMID 16386710, 31566444]; TJP1 [PMID 11054866, 19237584].
HCAR3 changes the state of TNFAIP6 [PMID 16768462, 19237584]; TNNC1 [PMID 18212018, 19237584]; TP53 [PMID 15674351, 16386710]; TUBB3 [PMID 16386710, 26655721]; UMOD [PMID 19237584, 35263610]; VDR [PMID 16386710, 22474172]; VEGFA [PMID 16096774, 16116481, 16386710, 17170094, 19910455]; WNT5A [PMID 19237584, 24658506]; XAF1 [PMID 16386710, 16530516]; ZMYND8 [PMID 16386710, 26655721].
HCAR3 controls production of 3',5'-cyclic AMP [PMID 19237584]; Ca ++ [PMID 19237584]; all-trans-retinoic acid [PMID 16386710].
HCAR3 has its expression controlled by PPARG [PMID 16197558]; TGFB1 [PMID 30165855].
HCAR3 is affected by 17beta-estradiol [PMID 17404688, 19619570, 30165855, 31614463]; 2,3,7,8-tetrachlorodibenzodioxine [PMID 11489354, 19619570]; 3,4-dichloroaniline [PMID 24172598]; Lactic Acid [PMID 30851411]; N(alpha)-methyl-L-tryptophan [PMID 31054353]; Niacin [PMID 24767308]; Nicotinic acid [PMID 24767308]; S-(1,2-dichlorovinyl)-L-cysteine [PMID 35811015]; aflatoxin B1 [PMID 21641981, 27153756]; all-trans-retinoic acid [PMID 33167477]; aminobenzoate; avobenzone [PMID 31016361]; benzo[a]pyrene [PMID 20064835, 21871943, 22316170]; bisphenol A [PMID 32028606]; bisphenol F [PMID 28591870]; calcitriol [PMID 16002434]; carboxylic acid; ciglitazone [PMID 16197558]; copper(II) sulfate [PMID 19549813]; crocidolite asbestos [PMID 25351596]; cyclosporin A [PMID 27989131]; dioxygen [PMID 16386710, 20042640]; diuron [PMID 24172598]; ethyl methanesulfonate [PMID 23649840]; fonofos [PMID 22847954].
HCAR3 is affected by irinotecan [PMID 15956246]; lipopolysaccharide [PMID 35811015]; methyl methanesulfonate [PMID 23649840]; naphthoquinone [PMID 23811387]; nickel atom [PMID 25583101]; paracetamol [PMID 22230336, 26690555]; parathion [PMID 22847954]; progesterone [PMID 17404688]; pyrazoles; silicon dioxide [PMID 22300531, 25351596, 25895662]; terbufos [PMID 22847954]; triazoles; urethane [PMID 28818685].